MNXR179554: RXN0-5259

Reaction: Unknown-Quinols = Unknown-Quinones + 2 e(-)
Not balanced or not checked.
Compounds:
- Unknown-Quinols (MNXM722386; seedM:cpd29616)
- Unknown-Quinones (MNXM722387; seedM:cpd29617)
- e(-) (MNXM861; chebi:10545)

The same reaction in each source database:
- ModelSEED rxn30987 (RXN0-5259; reac_1163): 2 e- + Unknown-Quinones = Unknown-Quinols
